MNXR131700: glycerophosphodiester phosphodiesterase

Reaction: Cyclic sn-2,3-phosphoglycerol (MNXM167491) + H2O (WATER) = sn-glycerol 3-phosphate (MNXM66)
Not balanced or not checked.
Compounds:
- Cyclic sn-2,3-phosphoglycerol (MNXM167491; sabiorkM:28305)
- H2O (WATER; mnx:WATER), H2O, charge 0, SMILES [H]O[H]
- sn-glycerol 3-phosphate (MNXM66; chebi:57597), C3H7O6P, charge -2, SMILES O=P([O-])([O-])OC[C@H](O)CO
EC numbers: 3.1.4.46 (glycerophosphodiester phosphodiesterase)

The same reaction in each source database:
- SABIO-RK 13037: H2O + Cyclic sn-2,3-phosphoglycerol = sn-Glycerol 3-phosphate
